Complex: Pericentrin-GCP complex
Species: Mus musculus
Database: CORUM
Description: The authors show that the centrosomal coiled-coil protein pericentrin anchors gamma TuRCsat spindle poles through an interaction with gamma tubulin complex proteins 2 and 3 (GCP2/3).
Functions: mitotic cell cycle; spindle assembly; centrosome; gamma-tubulin ring complex, centrosomal
Purification: coimmunoprecipitation; two hybrid; far western blotting
Reference: PMID 15146056

Subunits (3):
- Pcnt (pericentrin (kendrin)): Pericentrin
- Tubgcp2 (tubulin, gamma complex component 2): Gamma-tubulin complex component 2
- Tubgcp3 (tubulin, gamma complex component 3): Gamma-tubulin complex component 3
